Biotin biosynthesis in Bordetella pertussis (strain Tohama I / ATCC BAA-589 / NCTC 13251)

Class: Cofactor biosynthesis

Member: Putative 8-amino-7-oxononanoate synthase, gene bioF (BP2164), UniProt Q7VWP1, EC 2.3.1.47
  6-carboxyhexanoyl-[ACP] + L-alanine + H(+) = (8S)-8-amino-7-oxononanoate + holo-[ACP] + CO2 [RHEA:42288]
  Cofactors: pyridoxal 5'-phosphate
  Function: Catalyzes the decarboxylative condensation of pimeloyl-[acyl-carrier protein] and L-alanine to produce 8-amino-7-oxononanoate (AON), [acyl-carrier protein], and carbon dioxide.

Sub-pathway: biotin from 7,8-diaminononanoate
Step 2 of 2: Biotin synthase, gene bioB (BP2718), UniProt Q7VVF1, EC 2.8.1.6
  (4R,5S)-dethiobiotin + (sulfur carrier)-SH + 2 reduced [2Fe-2S]-[ferredoxin] + 2 S-adenosyl-L-methionine = (sulfur carrier)-H + biotin + 2 5'-deoxyadenosine + 2 L-methionine + 2 oxidized [2Fe-2S]-[ferredoxin] [RHEA:22060]
  Cofactors: [4Fe-4S] cluster, [2Fe-2S] cluster
  Evidence for the pathway: by sequence model
